Candidate Homo sapiens genes, from OCR of the figure and alias matching: CALR, AKAP5, TRDN, ASPH
Candidate Mus musculus genes, from OCR of the figure and alias matching: Calr, Akap5, Trdn, Asph, Myl6b, Tnnc1, Tnnt1

Caption: Molecular complexes involved in the calcium signaling pathways responded to BPS and WEX treatments. (A) Schematic of the calcium signaling pathway. Complexes highlighted in blue responded to BPS exclusively. Complexes highlighted in yellow responded to WEX exclusively. Complexes highlighted in orange responded to both treatments. (B) Individual members of the complexes that responded to the different exercise treatments are listed in the table. The direction of the arrows next to the genes indicates up-regulation (↑) or down-regulation (↓) of the corresponding transcript.
Paper: Different exercise modalities have distinct effects on the integrin-linked kinase (ILK) and Ca2+ signaling pathways in the male rat bone. Dharani M Sontam, et al. Physiol Rep. 2015 Oct;3(10):e12568. PMC4632950, F3
Pathway figure: Molecular complexes involved in the calcium signaling pathways responded to BPS and WEX treatments
